Organism: Anaplasma phagocytophilum (strain HZ)

Sub-pathway: succinate from succinyl-CoA (ligase route)
Step 1 of 1: Succinate--CoA ligase [ADP-forming] subunit beta, gene sucC (APH_1052), UniProt Q2GJ42, EC 6.2.1.5
  succinyl-CoA + ADP + phosphate => succinate + ATP + CoA [RHEA:17661]
  succinyl-CoA + GDP + phosphate => GTP + succinate + CoA [RHEA:22120]
  Cofactors: Mg(2+)
  Function: Succinyl-CoA synthetase functions in the citric acid cycle (TCA), coupling the hydrolysis of succinyl-CoA to the synthesis of either ATP or GTP and thus represents the only step of substrate-level phosphorylation in the TCA. The beta subunit provides nucleotide specificity of the enzyme and binds the substrate succinate, while the binding sites for coenzyme A and phosphate are found in the alpha subunit.
  Evidence for the pathway: by sequence model

Pathway: tricarboxylic acid cycle (carbohydrate metabolism) in Anaplasma phagocytophilum (strain HZ).
